Organism: Homo sapiens
Source: TRRUST v2
Content: regulatory links found by sentence-based text mining and checked by hand

Targets, direction not stated (1):
- RELN (reelin): PMID 19165920

Transcription factor: TBR1 (T-box brain transcription factor 1)
